A compound

[Properties]
* Formula: C25H44O7P2
* Exact mass: 518.2562
* Mol weight: 518.56

[Reactions]
* this compound + Isopentenyl diphosphate <=> all-trans-Hexaprenyl diphosphate + Diphosphate (R05613, EC 2.5.1.-)
* Geranylgeranyl diphosphate + Isopentenyl diphosphate <=> this compound + Diphosphate (R07475, EC 2.5.1.81)
* this compound + H2O <=> Ophiobolin F + Diphosphate (R10762, EC 4.2.3.145)
* this compound + H2O <=> Sesterfisherol + Diphosphate (R11841, EC 4.2.3.176)
* this compound <=> Stellata-2,6,19-triene + Diphosphate (R11843, EC 4.2.3.178)
* this compound <=> beta-Geranylfarnesene + Diphosphate (R11853, EC 4.2.3.188)
* this compound + sn-Glycerol 1-phosphate <=> sn-3-O-(Farnesylgeranyl)glycerol 1-phosphate + Diphosphate (R13006, EC 2.5.1.155)
* this compound + sn-3-O-(Farnesylgeranyl)glycerol 1-phosphate <=> 2,3-Bis-O-(geranylfarnesyl)-sn-glycerol 1-phosphate + Diphosphate (R13007, EC 2.5.1.156)
* this compound <=> Somaliensene A + Diphosphate (R13231, EC 4.2.3.216)
* this compound <=> (-)-Somaliensene B + Diphosphate (R13232, EC 4.2.3.217)
* this compound <=> (2E)-alpha-Cericerene + Diphosphate (R13235, EC 4.2.3.219)

[Pathways]
* Terpenoid backbone biosynthesis (map00900)
* Biosynthesis of secondary metabolites (map01110)

[Classification]
* Lipids > PR  Prenol lipids > PR01 Isoprenoids > PR0105 C25 isoprenoids (sesterterpenes) > PR010501 Acyclic sesterterpenoids
* Phytochemical compounds > Terpenoids > Others > Polyterpenoids

The compound described above: all-trans-Pentaprenyl diphosphate
KEGG compound C04217
Also called: Geranylfarnesyl diphosphate; (2E,6E,10E,14E)-Geranylfarnesyl diphosphate; all-trans-Geranylfarnesyl diphosphate

[Cross-references]
* PubChem: 6890
* ChEBI: 16818
* LIPIDMAPS: LMPR0105010014
* NIKKAJI: J2.039.659H
